Pathway figure: Conserved Pathways, Divergent Outcomes: A Cross-Species Genomic Perspective on the Cancer–Neurodegeneration Paradox
Paper: Conserved Pathways, Divergent Outcomes: A Cross-Species Genomic Perspective on the Cancer–Neurodegeneration Paradox. Bhargavi Rajarathinam, et al. Int J Mol Sci. 2026 Apr;27(7). PMC13073009, F1

Caption: From Regeneration to Degeneration: Lifespan Trade-Offs in Conserved Growth and Stress Pathways
